SLC35E3 (Homo sapiens): relations recorded in Comparative Toxicogenomics Database

SLC35E3 is affected by (-)-epigallocatechin 3-gallate [PMID 22079256]; 2,3,7,8-tetrachlorodibenzodioxine [PMID 21570461, 22574217, 24680724, 26377647]; Resveratrol [PMID 23557933]; aflatoxin B1 [PMID 20106945]; all-trans-retinoic acid [PMID 33167477]; benzo[a]pyrene [PMID 19770486, 21632981, 27901495]; butanal [PMID 26079696]; cisplatin [PMID 19561079, 27392435]; cyclosporin A [PMID 25562108]; doxorubicin [PMID 29803840]; ethyl methanesulfonate [PMID 23649840]; formaldehyde [PMID 23649840]; nickel atom [PMID 24768652]; paracetamol [PMID 22230336, 33387578]; perfluorooctanoic acid [PMID 36326898]; potassium chromate [PMID 22079256]; valproic acid [PMID 17292431, 20546886, 21427059, 23179753, 25979313].